Biosynthesis of chondrochloren A in Chondromyces crocatus

Organism: Chondromyces crocatus (NCBI taxon 52)
Biosynthetic class: NRPS, Type I (release by hydrolysis); PKS, Type I
Locus: AM988861.1. Evidence linking the locus to the compound: Knock-out studies
Annotation: completeness complete, quality questionable.

Compounds
- chondrochloren A: C27H40ClNO7, 525.2493 Da; SMILES CCCC[C@@H](C)[C@H](O)[C@H](C)C(=O)C(\C)=C\[C@@H](OC)[C@@H](O)[C@@H](OC)C(=O)N\C=C/C1=CC=C(O)C(Cl)=C1; bioactivity: antibacterial, antifungal; database ids npatlas:NPA0508

Assembly line
Module 1 on cndA (PKS trans at starter): ligase - ACP
Module 2 on cndA (PKS modular): ketosynthase - acyltransferase - ketoreductase (stereochemistry A) - dehydratase - enoylreductase - ACP
Module 3 on cndB (PKS modular): ketosynthase - acyltransferase - ketoreductase (stereochemistry B) - dehydratase - ACP
Module 4 on cndC (PKS modular): ketosynthase - acyltransferase - dehydratase - ACP
Module 5 on cndD (PKS modular): ketosynthase - acyltransferase - ketoreductase (stereochemistry A) - dehydratase - ACP
Module 6 on cndE (PKS modular): ketosynthase - acyltransferase - ketoreductase (stereochemistry B) - methyltransferase - ACP
Module 7 on cndF (NRPS type1): condensation (LCL) - adenylation selecting 3-chlorotyrosine, tyrosine [ATP-PPi exchange assay [doi:10.1016/j.chembiol.2008.11.005]]

Genes, in cluster order
- CAQ43071.1: hypothetical protein
- CAQ43072.1: hypothetical protein. predicted role: biosynthetic, additional; domains p450
- cndI (CAQ43073.1): radical SAM methyltransferase. role: tailoring (shown by knock-out); domains PF04055
- cndH (CAQ43074.1): halogenase. role: tailoring (shown by knock-out); domains Trp_halogenase
- cndA (CAQ43075.1): polyketide synthase. role: scaffold biosynthesis; domain order CAL_domain - ACP - PKS_KS(Hybrid-KS) - PKS_AT - PKS_DH - PKS_ER - PKS_KR - PKS_PP
- cndB (CAQ43076.1): polyketide synthase. role: scaffold biosynthesis; domain order PKS_KS(Hybrid-KS) - PKS_AT - PKS_DH2 - PKS_KR - PKS_PP
- cndC (CAQ43077.1): polyketide synthase. role: scaffold biosynthesis; domain order PKS_KS(Hybrid-KS) - PKS_AT - PKS_DH2 - PKS_PP
- cndD (CAQ43078.1): polyketide synthase. role: scaffold biosynthesis; domain order PKS_KS(Hybrid-KS) - PKS_AT - PKS_DH - PKS_KR - PKS_PP
- cndE (CAQ43079.1): polyketide synthase. role: scaffold biosynthesis; domain order PKS_KS(Hybrid-KS) - PKS_AT - PKS_KR - PCP
- orf3 (CAQ43080.1): hypothetical protein. role: precursor biosynthesis
- orf5 (CAQ43081.1): hypothetical protein. role: precursor biosynthesis; domain order PP-binding
- orf6 (CAQ43082.1): hypothetical protein. role: precursor biosynthesis; domains Acyl-CoA_dh_N, Acyl-CoA_dh_M, Acyl-CoA_dh_1
- CAQ43083.1: hypothetical protein. predicted role: biosynthetic, additional; domain order FkbH
- cndF (CAQ43084.1): non ribosomal polypeptide synthetase. role: scaffold biosynthesis; domain order Condensation_LCL - AMP-binding - PCP - Thioesterase
- cndG (CAQ43085.1): chondrochloren decarboxylase. role: tailoring
- CAQ43086.1: hypothetical protein
- CAQ43087.1: hypothetical protein. predicted role: biosynthetic, additional
- CAQ43088.1: hypothetical protein. predicted role: biosynthetic, additional

References: PMID 19171307, doi:10.1016/j.chembiol.2008.11.005